NT020 formula
Mus musculus, Comparative Toxicogenomics Database, MeSH C522862

Effects on cell and tissue processes:
- NT020 formula results in decreased intrinsic apoptotic signaling pathway in response to oxidative stress, in Hematopoietic Stem Cells (PMID 17518694)
- NT020 formula results in decreased neuron intrinsic apoptotic signaling pathway in response to oxidative stress, in Neurons (PMID 17518694)
- NT020 formula results in decreased neuron intrinsic apoptotic signaling pathway in response to oxidative stress, in Microglia (PMID 17518694)
